Reaction: 4-hydroxy-6-methylpretetramide (MNXM5001) + O2 (MNXM735438) + NADPH (MNXM738702) = NADP(+) (MNXM5) + 4-dedimethylamino-4-oxo-anhydrotetracycline (MNXM735056) + H2O (WATER)
Mass and charge balanced.

The same reaction in each source database:
- KEGG: 4-Hydroxy-6-methylpretetramide + NADPH + Oxygen + H+ <=> 4-Keto-anhydrotetracycline + NADP+ + H2O
- MetaCyc: 4-hydroxy-6-methylpretetramide + NADPH + dioxygen + H+ => 4-dedimethylamino-4-oxoanhydrotetracycline + NADP+ + H2O
- Rhea: 4-hydroxy-6-methylpretetramide + NADPH + O2 = 4-dedimethylamino-4-oxo-anhydrotetracycline + NADP(+) + H2O
- ModelSEED: NADPH + O2 + 4-Hydroxy-6-methylpretetramide = H2O + NADP + 4-Dedimethylamino-4-oxo-anhydrotetracycline

Names: 4-hydroxy-6-methylpretetramide,NADPH:oxygen oxidoreductase (12a-hydroxylating); 4-hydroxy-6-methylpretetramide,NADPH:oxygen oxidoreductase(12a-hydroxylating); R05462; 4-hydroxy-6-methylpretetramide 12a-monooxygenase
EC numbers: 1.14.-.-; 1.14.13.233 (4-hydroxy-6-methylpretetramide 12a-monooxygenase)
Source identifiers: KEGG R05462, MetaCyc RXN-17980, Rhea 50356, ModelSEED rxn14292
MetaNetX MNXR109605
